Naglu mouse PMID:25267636
Organism: Mus musculus
Type: Gene Ontology causal activity model
Gene products: Naglu

Activities:
1. activity of Naglu [mutant phenotype: PMID 25267636]
   occurs in: neuron [PMID 25267636]
   is causally upstream of or within protein metabolic process [mutant phenotype: PMID 25267636]
2. activity of Naglu [mutant phenotype: PMID 25267636]
   occurs in: neuron [PMID 25267636]
   is causally upstream of or within proteoglycan metabolic process [mutant phenotype: PMID 25267636]
3. activity of Naglu [mutant phenotype: PMID 25267636]
   occurs in: neuron [PMID 25267636]
   is causally upstream of or within amyloid precursor protein metabolic process [mutant phenotype: PMID 25267636]
4. activity of Naglu [mutant phenotype: PMID 25267636]
   occurs in: neuron [PMID 25267636]
   is causally upstream of or within glycoprotein metabolic process [mutant phenotype: PMID 25267636]
5. activity of Naglu [mutant phenotype: PMID 25267636]
   is causally upstream of or within heparin proteoglycan metabolic process [mutant phenotype: PMID 25267636]